Reaction: D-alanine (MNXM1105731) + 5 H(+) (MNXM1) + two disacharide linked murein units, tetrapeptide crosslinked tetrapeptide (A2pm->D-ala) (middle of chain) (MNXM737824) = two disacharide linked murein units, pentapeptide crosslinked tetrapeptide (A2pm->D-ala) (middle of chain) (MNXM88338) + H2O (WATER)
Mass and charge balanced.
Compounds:
- D-alanine (MNXM1105731; chebi:57416), C3H7NO2, charge 0, SMILES C[C@@H]([NH3+])C(=O)[O-]
- H(+) (MNXM1; mnx:PROTON), H, charge 1, SMILES [H+]
- two disacharide linked murein units, tetrapeptide crosslinked tetrapeptide (A2pm->D-ala) (middle of chain) (MNXM737824; metacycM:CPD0-2270), C74H111N14O39, charge -5, SMILES CC(=O)NC1=COC(CO)C2OC3OC(CO)C(OC4OC(CO)C(OC5OC(CO)C(O)C(O)C5NC(C)=O)C(OC(C)C(=O)NC(C)C(=O)NC(CCC(=O)[O-])C(=O)NC(CCCC(N)C(=O)[O-])C(=O)NC(C)C(=O)NC(C(=O)[O-])CCCC(C(=O)NC(C)C(=O)[O-])NC(=O)C(CCC(=O)[O-])NC(=O)C(C)NC(=O)C(C)OC12)C4NC(C)=O)C(O)C3NC(C)=O
- two disacharide linked murein units, pentapeptide crosslinked tetrapeptide (A2pm->D-ala) (middle of chain) (MNXM88338; metacycM:CPD0-2278), C77H121N15O40, charge 0, SMILES CC(=O)NC1=COC(CO)C2OC3OC(CO)C(OC4OC(CO)C(OC5OC(CO)C(O)C(O)C5NC(C)=O)C(OC(C)C(=O)NC(C)C(=O)NC(CCC(=O)O)C(=O)NC(CCCC(N)C(=O)O)C(=O)NC(C)C(=O)NC(C(=O)O)CCCC(C(=O)NC(C)C(=O)NC(C)C(=O)O)NC(=O)C(CCC(=O)O)NC(=O)C(C)NC(=O)C(C)OC12)C4NC(C)=O)C(O)C3NC(C)=O
- H2O (WATER; mnx:WATER), H2O, charge 0, SMILES [H]O[H]

The same reaction in each source database:
- BiGG: D-Alanine + Two disacharide linked murein units, tetrapeptide corsslinked tetrapeptide (A2pm->D-ala) (middle of chain) = H2O H2O + Two disacharide linked murein units, pentapeptide crosslinked tetrapeptide (A2pm->D-ala) (middle of chain)

Names: Murein D,D-carboxypeptidase (murein5px4p) (periplasm); serine-type D-Ala-D-Ala carboxypeptidase
EC numbers: 3.4.16.4 (serine-type D-Ala-D-Ala carboxypeptidase)
Source identifiers: BiGG MDDCP1ex, BiGG MDDCP1pp
MetaNetX MNXR152192
